Pathway figure: Schematics of GSC niches and the redox signaling at play
Paper: Redox signaling as a modulator of germline stem cell behavior: Implications for regenerative medicine. Rafael Sênos Demarco, et al. Free Radic Biol Med. ;166:67-72. PMC8021480, F1
Possible Drosophila melanogaster genes, matched automatically to the figure's text: Gsc, gb, cyst, tf, ec, egg, cb
Possible Homo sapiens genes, matched automatically to the figure's text: GSC, TF, FGF2
Possible Mus musculus genes, matched automatically to the figure's text: H20, Gsc, Fgf2

Caption: A) One arm of the hermaphrodite C. elegans gonad is represented, with a distal tip cell (DTC) acting as the major somatic niche component for GSCs, and somatic sheath cells influencing germline differentiation. Superoxide generated by membrane-bound globins in sheath cells are converted into hydrogen peroxide by superoxide dismutases both intra- and extra-cellularly, influencing germline differentiation through the activation of p38/JNK. B) In the Drosophila testis, ROS generated in early germ cells by the mitochondria (and possibly other sources) can activate the EGFR pathway non-autonomously in somatic cyst cells. EGFR activation promotes the cell-autonomous differentiation of cyst cells, and the non-autonomous differentiation of the germline. C) In the Drosophila ovary, Wnt signaling promotes the expression of glutathione S-transferase genes (Gst), which results in changes in the redox status of escort cells (ECs) that ultimately influence the differentiation of the germline. D) In mouse testis, Sertoli cell-derived GNDF and FGF2 signaling maintains basal ROS levels in SSCs, which are crucial for the maintenance of these cells through the activation of JNK and p38.
